menaquinol-11 biosynthesis (MetaCyc pathway; reactions matched in BKMS-react)

1. all-trans-undecaprenyl diphosphate + 1,4-dihydroxy-2-naphthoate + H+ = demethylmenaquinol-11 + diphosphate + CO2
   enzyme: 1,4-dihydroxy-2-naphthoate polyprenyltransferase (EC 2.5.1.74) [Escherichia coli K-12 menA; Bacillus subtilis subsp. subtilis str. 168 menA]
   note: natural substrates
   ids: MetaCyc RXN-9359
2. S-adenosyl-L-methionine + demethylmenaquinol-11 = menaquinol-11 + S-adenosyl-L-homocysteine + H+
   enzyme: demethylmenaquinone methyltransferase (EC 2.1.1.163) [Escherichia coli K-12 ubiE; Bacillus subtilis subsp. subtilis str. 168 menG]
   note: natural substrates
   ids: MetaCyc RXN-9362
Gene names in square brackets are Swiss-Prot proteins with that EC number.